Organism: Legionella pneumophila (strain Paris)

Sub-pathway: malonyl-CoA from acetyl-CoA
Step 1 of 1: Acetyl-coenzyme A carboxylase carboxyl transferase subunit alpha, gene accA (lpp0849), UniProt Q5X6W5, EC 2.1.3.15
  N(6)-carboxybiotinyl-L-lysyl-[protein] + acetyl-CoA = N(6)-biotinyl-L-lysyl-[protein] + malonyl-CoA [RHEA:54728]
  Location: Cytoplasm
  Function: Component of the acetyl coenzyme A carboxylase (ACC) complex. First, biotin carboxylase catalyzes the carboxylation of biotin on its carrier protein (BCCP) and then the CO(2) group is transferred by the carboxyltransferase to acetyl-CoA to form malonyl-CoA.
  Evidence for the pathway: by sequence model

Pathway: malonyl-CoA biosynthesis (lipid metabolism) in Legionella pneumophila (strain Paris).
